The Putative Ion Channel-Receptor (PICR) Family (TC 1.A.152)

Transporter Classification Database family. Class 1: Channels/Pores; subclass 1.A: α-Type Channels. 4 transport systems.

1.A.152.1.1  The Phtf putative ion channel-receptor protein of 880 aas and about 7 TMSs in a2 or 3 + 2 + 2 + 1 TMS arrangement.
Example: Phtf of Drosophila melanogaster
Protein: phtf (Q9V9A8) - Protein phtf - Drosophila melanogaster (Fruit fly) - 5 TMS - Membrane / Multi-pass membrane protein

1.A.152.1.2  Putative Phtf1 ion channel protein of 762 aas and possibly 7 TMSs in a 2 + 2 + 2 + 1 TMS arrangement.
Example: PHTF of Homo sapiens
Protein: PHTF1 (Q9UMS5) - Protein PHTF1 - Homo sapiens (Human) - 6 TMS - Endoplasmic reticulum membrane / Multi-pass membrane protein

1.A.152.1.3  Phtf2 of 785 aas and 7 TMSs in a 2 or 2 + 2 + 2 + 1 TMS arrangement (Himmel et al. 2023).
Example: Phtf2 of Homo sapiens
Protein: PHTF2 (Q8N3S3) - Protein PHTF2 - Homo sapiens (Human) - 8 TMS - Membrane / Multi-pass membrane protein

1.A.152.1.4  PhtF of 752 aas and 7 TMSs in a 2 + 2 + 2 + 1 TMS arrangement.
Example: PhtF of Gallus gallus
Protein: PHTF2 (Q5ZKN3) - Protein PHTF2 - Gallus gallus (Chicken) - 7 TMS - Membrane / Multi-pass membrane protein